CASTOR1-CASTOR2 arginine binding complex
Type: complex
Organism: Homo sapiens
Identifier: SIGNOR-C655
Members: CASTOR2, CASTOR1

Targets:
CASTOR1-CASTOR2 arginine binding complex (complex) down-regulates the activity of mTORC1 (complex) by binding. PMID 26972053